HIC1
Type: protein
Organism: Homo sapiens
Identifier: Q14526
Protein name: Hypermethylated in cancer 1 protein

Targets:
1. HIC1 represses the expression of STAT3 by binding. PMID 24067369
2. HIC1 represses the expression of ACKR3 by transcriptional regulation (indirect). PMID 23340301
3. HIC1 represses the expression of E2F1 by transcriptional regulation (indirect). PMID 19486893
4. HIC1 represses the expression of EFNA1 by transcriptional regulation (indirect). PMID 20154726
5. HIC1 represses the expression of EPHA2 by transcriptional regulation (indirect). PMID 22184117
6. HIC1 represses the expression of LRP8 by transcriptional regulation (indirect). PMID 24076391
7. HIC1 down-regulates the activity of MYC by transcriptional regulation (indirect). PMID 24067369
8. HIC1 represses the expression of SIRT1 by transcriptional regulation (indirect). PMID 21277938
9. HIC1 represses the expression of VEGFA by transcriptional regulation (indirect). PMID 24067369
10. HIC1 represses the expression of VLDLR by transcriptional regulation (indirect). PMID 24076391